salmon calcitonin
Rattus norvegicus, Comparative Toxicogenomics Database, MeSH C028815

Salmon calcitonin results in decreased expression of mRNA:
- Hcrt, Pmch (PMID 12686383)
